# Lepirudin Mechanism of Action Action Pathway (PW124549)

Organism: Homo sapiens
Category: Drug Action

## Proteins
Coagulation factor XIII A chain (F13A1, P00488); Coagulation factor XIII B chain (F13B, P05160); Coagulation factor VIII (F8, P00451); Coagulation factor IX (F9, P00740); Coagulation factor X (F10, P00742); Tissue factor (F3, P13726); Coagulation factor V (F5, P12259); Prothrombin (F2, P00734); Fibrinogen alpha chain (FGA, P02671); Fibrinogen beta chain (FGB, P02675); Fibrinogen gamma chain (FGG, P02679)

## Compounds and other labels in the diagram
Activation; Calcium

## Description
Lepirudin is a synthetic peptide thrombin inhibitor that binds reversibly to the catalytic site and anion-binding exosite inhibiting the cleavage of fibrinogen into fibrin. Lepirudin is used to treat heparin-induced thrombocytopenia as well as to prevent thrombosis. It is used in patients that are undergoing percutaneous coronary intervention or who have a risk in acute coronary syndromes caused by unstable angina or non-ST segment elevation. Thrombin is an important proteinase as it cleaves fibrinogen into fibrin monomers which help form the thrombus that forms the clot at the site of vascular injury. Because Lepirudin inhibits thrombin, clotting cannot form which is ideal for heart surgeries and some heart conditions. Lepirudin should be monitored as it inhibits clotting so other injuries won't clot and it also can cause blood stagnation. Monitoring changes in hematocrit and blood pressure is extremely important when taking this drug. It is normally administered intravenously so that it is delivered to the site of action right away and can be controlled more easily. Production of lepirudin by Bayer Pharmaceuticals has been stopped in 2012.

## References
PMID 18520712, PMID 12173205, PMID 30513232